Compound: 2-Oxo-9-methylthiononanoic acid
KEGG compound C17228
Also called: 9-Methylthio-2-nonanoic acid

[Properties]
* Formula: C10H18O3S
* Exact mass: 218.0977
* Mol weight: 218.32

[Reactions]
* 3-(6'-Methylthio)hexylmalic acid + NAD+ <=> 2-Oxo-9-methylthiononanoic acid + CO2 + NADH + H+ (R08642, EC 1.1.1.-)
* 2-Oxo-9-methylthiononanoic acid + L-Amino acid <=> Pentahomomethionine + 2-Oxo acid (R08643, EC 2.6.1.-)
* 2-Oxo-9-methylthiononanoic acid + Acetyl-CoA + H2O <=> 2-(7'-Methylthio)heptylmalic acid + CoA (R08644, EC 2.3.3.17)

[Pathways]
* 2-Oxocarboxylic acid metabolism (map01210)

[Classification]
* Lipids > FA  Fatty acyls > FA01 Fatty Acids and Conjugates > FA0106 Oxo fatty acids

[Cross-references]
* PubChem: 96023636
* KNApSAcK: C00007654
* NIKKAJI: J2.806.101C
